Participants:
- 2 x oxidized [azurin]: GENERIC:11034; reactive part Cu(2+) (CHEBI:29036)
- tyramine [tyraminium]: CHEBI:327995; formula C8H12NO, charge 1; SMILES [NH3+]CCc1ccc(O)cc1
- H2O [water]: CHEBI:15377; formula H2O, charge 0; SMILES O
- 2 x reduced [azurin]: GENERIC:11035; reactive part Cu(+) (CHEBI:49552)
- 2 x H(+) [hydron]: CHEBI:15378; formula H, charge 1; SMILES [H+]
- (4-hydroxyphenyl)acetaldehyde: CHEBI:15621; formula C8H8O2, charge 0; SMILES O=CCc1ccc(O)cc1
- NH4(+) [ammonium]: CHEBI:28938; formula H4N, charge 1; SMILES [NH4+]
Reaction SMILES (left to right): [Cu+2].[Cu+2].[NH3+]CCC1=CC=C(O)C=C1.[H]O[H]>>[Cu+].[Cu+].[H]C(=O)CC1=CC=C(O)C=C1.[H][N+]([H])([H])[H].[H+].[H+]
Status: approved, chemically balanced.

Literature: PMID:7827040, PMID:8188594

These participants make up RHEA:57128: 2 oxidized [azurin] + tyramine + H2O = 2 reduced [azurin] + (4-hydroxyphenyl)acetaldehyde + NH4(+) + 2 H(+)
Gene Ontology function: GO:0030059 aralkylamine dehydrogenase (azurin) activity
Specific form of: an aralkylamine + 2 oxidized [azurin] + H2O = an aromatic aldehyde + 2 reduced [azurin] + NH4(+) + 2 H(+) (RHEA:47796)
